MST1R (Homo sapiens): relations recorded in PhosphoSitePlus

MST1R controls phosphorylation of ABL1 [PMID 8441409, 12522270, 12644574, 15592455, 16464493, 16497976 and 53 more]; GJB1 [PMID 30401746]; MET [PMID 1655790, 7513258, 7687741, 7731718, 7838524, 7961992 and 87 more].
MST1R has its phosphorylation controlled by AKT1 [PMID 12919677, 14505491, 20736484, 23312004]; MET [PMID 10871856, 11064459, 17016520, 18180459, 18836480, 20016000 and 8 more].